dopamine
Organism: Homo sapiens
Source: HGNC, functional category of intercellular communication
Parent category: receptor

Members (5):
1. DRD1, DRD2, DRD3, DRD4, DRD5